Organism: Streptococcus pyogenes serotype M1

Sub-pathway: (R)-pantoate from 3-methyl-2-oxobutanoate
Step 2 of 2: 2-dehydropantoate 2-reductase, gene apbA (SPy_0852), UniProt P65666, EC 1.1.1.169
  (R)-pantoate + NADP(+) = 2-dehydropantoate + NADPH + H(+) [RHEA:16233]
  Location: Cytoplasm
  Evidence for the pathway: by similarity

Pathway: (R)-pantothenate biosynthesis (cofactor biosynthesis) in Streptococcus pyogenes serotype M1.
